A lipid-related gene of Mus musculus (LIPID MAPS Proteome Database).

Biophysicochemical Properties: pH dependence: Optimum pH is 7.0-8.0. ;
Function: Bifunctional enzyme which acts as both a sphingolipid delta(4)-desaturase and a sphingolipid C4-hydroxylase. {ECO:0000269 PubMed:11937514, ECO:0000269 PubMed:14731113, ECO:0000269 PubMed:16571104}.
Pathway: Membrane lipid metabolism; sphingolipid biosynthesis.
Similarity: Belongs to the fatty acid desaturase family. DEGS subfamily.
Subcellular Location: Endoplasmic reticulum membrane ; Multi-pass membrane protein .
Tissue Specificity: Highly expressed in intestinal crypt cells and adjacent epithelial cells (at protein level).
GO function: sphingolipid delta-4 desaturase activity (IGI); sphingosine hydroxylase activity (IDA)
GO process: ceramide biosynthetic process (IDA); sphinganine metabolic process (IDA); sphingolipid biosynthetic process (IGI)
GO component: endoplasmic reticulum (IEA); integral component of membrane (IEA)
Domains: Fatty acid desaturase, type 1; Sphingolipid delta4-desaturase; Sphingolipid delta4-desaturase, N-terminal

Name of this entry: Degs2, degenerative spermatocyte homolog 2 (Drosophila), lipid desaturase (Mus musculus).